Eif4g3 (MGI:MGI:1923935)
GO-CAM causal activity model. Organism: Mus musculus.

Annotated activities:
- Eif4g3 acts causally upstream of or within positive regulation of translation (input Hspa2) [PMID 20430745]
- Eif4g3 acts causally upstream of or within spermatogenesis [PMID 20430745]
- Eif4g3 acts causally upstream of or within positive regulation of meiosis I [PMID 20430745]
- Eif4g3 acts causally upstream of or within positive regulation of protein phosphorylation [PMID 20430745]